Type: peptide

Targets:
GAL1 receptor [GALR1] (agonist; pKi 8.8; human; PMID 19199479)
GAL2 receptor [GALR2] (agonist; pKi 7.8; human; PMID 19199479)

Ligand: Gal-B2-C12